# The ATP-gated P2X Receptor Cation Channel (P2X Receptor) Family (TC 1.A.7)

Transporter Classification Database family. Class 1: Channels/Pores; subclass 1.A: α-Type Channels. Superfamily: Receptor ENaC/P2X Superfamily. 28 transport systems.

1.A.7.1.1  ATP-gated cation channel (purinoceptor or ATP-neuroreceptor). Residues Glu52-Gly96 play roles in agonist binding and channel gating (Allsopp et al., 2011). The rat protein is 89% identical to the human ortholog. Mutations likely to confer ivermectin sensitivity to human P2X1 have been proposed (Pasqualetto et al. 2018). The P2X1 receptor is a trimeric ligand-gated ion channel that plays an important role in urogenital and immune functions. Bennetts et al. 2024 employed cryogenic electron microscopy (cryo-EM) to elucidate the structures of the P2X1 receptor in an ATP-bound desensitised state and an NF449-bound closed state. NF449, a potent P2X1 receptor antagonist, engages the receptor distinctively, while ATP, the endogenous ligand, binds in a manner consistent with other P2X receptors. To explore the molecular basis of receptor inhibition, activation, and ligand interactions, key residues involved in ligand and metal ion binding were mutated. Radioligand binding assays with [3H]-α,β-methylene ATP and intracellular calcium ion influx assays were used to evaluate the effects of these mutations. These experiments validated key ligand-receptor interactions and identified conserved and non-conserved residues critical for ligand binding or receptor modulation (Bennetts et al. 2024). As important modulators of human purinergic signaling, P2X1 receptors transport calcium, regulating multiple physiological processes, and are promising therapeutic targets for male contraception and inflammation. However, the development of drugs that target the P2X1 receptor, such as the antagonist NF449, is greatly hindered by the unclear molecular mechanism of ligand binding modes and receptor activation. Qiang et al. 2025 reported the structures of the P2X1 receptor in complex with the endogenous agonist ATP or the competitive antagonist NF449. The P2X1 receptor displays distinct conformational features when bound to different types of compounds. Despite coupling to the agonist ATP, the receptor adopts a desensitized conformation that arrests the ions in the transmembrane (TM) domain, aligning with the nature of the high desensitization rates of the P2X1 receptor. The antagonist NF449 not only occupies the orthosteric pocket of ATP but also interacts with the dorsal fin, left flipper, and head domains, suggesting a unique binding mode to perform both orthosteric and allosteric mechanisms of NF449 inhibition. A novel lipid binding site adjacent to the TM helices and lower body of P2X1, which is critical for receptor activation, was identified. Further functional assay results and structural alignments revealed the high conservation of this lipid binding site in P2X receptors, indicating important modulatory roles upon lipid binding (Qiang et al. 2025).
  Example: P2X1 of Homo sapiens [Animals]
  Substrates: cation
  Protein: P2rx1 (P47824) - P2X purinoceptor 1 - Rattus norvegicus (Rat) - 2 TMS - Membrane / Multi-pass membrane protein
  PMIDs: 7523951, 15489334, 2072913
  Pfam: PF00864

1.A.7.1.2  ATP-gated cation channel (purinoceptor or ATP-neuroreceptor), P2X2. His33 and Ser345 are proximal to each other across an intra-subunit interface, and the relative movement between the two TMSs is likely important for transmitting the action of ATP binding to the opening of the channel (Liang et al. 2013). Two processes contribute to receptor desensitization, one, bath calcium-independent and the other, bath calcium-dependent, the latter being more important (Coddou et al. 2015). ATP dissociation causes reduction in outer pore expansion compared to the ATP-bound state. Moreover, the inner and outer ends of adjacent pore-lining helices come closer during opening, likely through a hinge-bending motion (Habermacher et al. 2016). Hearing loss mutations alter the functional properties of human P2X2 receptor channels through more than one mechanism (George et al. 2019). Residues in TMSs of the P2X4 receptor that contribute to channel function and ethanol sensitivity have been identified (Popova et al. 2020). Self-assembly of mammalian cell membranes on bioelectronic devices with P2X2 channel has been achieved (Liu et al. 2020). Lithocholic acid inhibits P2X2 and potentiates P2X4 receptor channel gating (Sivcev et al. 2020).
  Example: P2X2 of Rattus norvegicus [Animals]
  Substrates: cation
  Protein: P2rx2 (P49653) - P2X purinoceptor 2 - Rattus norvegicus (Rat) - 2 TMS - Membrane / Multi-pass membrane protein
  PMIDs: 7523952, 9119082, 7542879, 12921863
  Pfam: PF00864

1.A.7.1.3  ATP-gated NaCl-regulated nonselective cation (Na+, K+ and Ca2+) channel, the P2X purinoreceptor 7, P2X7, P2RX7 or P2X7R. It expands to accommodate large molecules such as NAD, N-methyl-D-glucamine and triethyl ammonium) (Li et al., 2005; Lu et al., 2007) and plays a role in changing pain thresholds. A region called ADSEG in all P2X receptors is located in the M2 domain which aligns with TMS 5 in VIC Kchannels (1.A.1). ADSEG from P2X(7)R forms cation-selective channels in artificial lipid bilayers and biological membranes similar to those of the full length protein (de Souza et al., 2011). Channel activity is regulated by calmodulin (Roger et al., 2008). P2XRs allow direct permeation of nanometer-sized dyes (Browne et al. 2013). Macrophage P2X7 receptors are modulated in response to infection with Leishmania amazonensis so that they become more permeable to anions and less permeable to cations (Marques-da-Silva et al. 2011). Residues involved in pore conductivity and agonist sensitivity have been identified (Jindrichova et al. 2015) as have residues involved in channel activation (Caseley et al. 2016). The channel opening extends from the pre-TMS2 region through the outer half of the trihelical TMS2 channel; the gate and the selectivity filter have been identified (Pippel et al. 2017). The purinergic receptors, P2RX4 and P2RX7, when mutated, affect susceptibility to multiple sclerosis (MS) (Sadovnick et al. 2017). P2X7 may serve as a receptor for the regulation of annexin secretion during macrophage polarization (de Torre-Minguela et al. 2016). These receptors can reduce salivary gland inflammation (Khalafalla et al. 2017). The P2X7 receptor forms ion channels dependent on lipids but independently of its cytoplasmic domain (Karasawa et al. 2017). A truncated naturally occurring variant of P2X7, P2X7-j of 258 aas, lacks the entire intracellular carboxyl terminus, the second TMS, and the distal third of the extracellular loops of the full-length P2X7 receptor. P2X7-j, expressed in the plasma membrane, failed to form pores and mediate apoptosis (Feng et al. 2006). P2X7-j formed heterooligomers with and blocked P2X7-mediated channel formation. Alternative splicing of P2X7 controls gating of the ion channel by ADP-ribosylation (Schwarz et al. 2012). Three distinct roles for P2X7 during adult neurogenesis have been demonstrated, and these depend on the extracellular ATP concentrations: (i) P2X7 receptors can form transmembrane pores leading to cell death, (ii) P2X7 receptors can regulate rates of proliferation, likely via calcium signalling, and (iii) P2X7 can function as scavenger receptors in the absence of ATP, allowing neural progenitor cells (NPCs) to phagocytose apoptotic NPCs during neurogenesis (Leeson et al. 2018). P2X7 also plays a role in purinergic vasotoxicity and cell death (Shibata et al. 2018). NAD+ covalently modifies the P2X7R of mouse T lymphocytes, thus lowering the ATP threshold for activation. Other structurally unrelated agents have been reported to activate P2X7R: (a) the antibiotic polymyxin B, possibly a positive allosteric P2X7R modulator, (b) the bactericidal peptide LL-37, (c) the amyloidogenic β peptide, and (d) serum amyloid A (Di Virgilio et al. 2018). Some agents, such as Alu-RNA, have been suggested to activate P2X7R, acting on the intracellular N- or C-terminal domains. P2X7R of enteric neurons may be involved in diabetes-induced nitrous oxide (NOS) neuron damage via combining with pannexin-1 to form transmembrane pores which transport macromolecular substances and calcium into the cells (Zhang et al. 2019). ATP-gated P2X7 receptors require chloride channels to promote inflammation in human macrophages (Janks et al. 2019). P2X7 overexpression is can be associated with cancer progression. P2X7 plays also an important role in glioma biology (Matyśniak et al. 2020). Upon activation by its main ligand, extracellular ATP, P2X7 can form a nonselective channel for cations to enter the cell, but prolonged activation, via high levels of extracellular ATP over an extended time period can lead to the formation of a macropore, leading to depolarization of the plasma membrane and ultimately to cell death. Thus, dependent on its activation state, P2X7 can either drive cell survival and proliferation, or induce cell death. It is relevant to cancerous growth (Lara et al. 2020). The human P2X7 receptor is a ligand gated ion channel opened by binding of ATP, like the other P2X receptor subtypes. P2X7 receptors become activated under pathological conditions of ATP release like hypoxia or cell destruction. They are involved in inflammatory and nociceptive reactions of the organism to these pathological events. Polar residues of the second TMS of the three protein subunits are important for ion conduction, with S342 constituting the ion selectivity filter and the gate of the channel. The specific long C-terminal domains are important for hP2X7 receptor ion channel function, as their loss strongly decreases ion channel currents (Markwardt 2020). Studies of the enhancement of P2X(7)-induced pore formation and apoptosis revealed an early effect of diabetes on retinal microvasculature; diabetes appears to facilitate the channel-to-pore transition that occurs during activation of these purinoceptors (Sugiyama et al. 2004). Regorafenib exhibits antitumor activity on the breast cancer cell line via modulation of the P2X7/HIF-1alpha/VEGF, P2X7/P38, P2X7/ERK/NF-kappaB, and P2X7/beclin 1 pathways (Salahuddin et al. 2021). The involvement of the P2RX7 purinoreceptor in triggering mitochondrial dysfunction during the development of neurodegenerative disorders has been reviewed (Zelentsova et al. 2022). The P2X7 receptor and purinergic signaling play roles in orchestrating mitochondrial dysfunction in neurodegenerative diseases (Zelentsova et al. 2022). The P2X7 purinergic receptor represents a potential target in heart diseases (Bin Dayel et al. 2023). Conserved and receptor specific TMS1 residues control surface expression of the P2X7 protein, nonpolar residues control receptor sensitization, and D48 regulates intrinsic channel properties (Rupert et al. 2023). The P2X7 receptor of microglia in the olfactory bulb mediates the pathogenesis of olfactory dysfunction in a mouse model of allergic rhinitis (Ren et al. 2023). P2RX7 variants interact with distal and more etiological stressors in influencing the severity of anxiety symptoms (Kristof et al. 2023). P2X7 receptor inhibition ameliorates ubiquitin-proteasome system dysfunction associated with Alzheimer's disease (Bianchi et al. 2023). P2X7R radioligands are reliable tools for the diagnosis of neuroinflammation in clinical studies, and detection and measurement of free P2X7 receptor (or the P2X7 subunit) in human blood suggested its potential use as a circulating marker of inflammation (Di Virgilio et al. 2023). There are three frequent coding polymorphisms in the gene for the human P2X7 ion channel, and their functions are known (Schäfer et al. 2022). A P2X7 receptor blockade reduces pyroptotic inflammation and promotes phagocytosis in Vibrio vulnificus infection (Wann et al. 2023). Niemann-Pick disease type C is a rare autosomal recessive of lysosomal storage disorder characterized by impaired intracellular lipid transport and has a tendency to accumulate the fatty acids and glycosphingolipids in a variety of neurovisceral tissues, and the mutational impact in causing Niemann-Pick disease type C has been studied (Kannan et al. 2023). Receptor agonists and antagonists and other modulators of purinergic signalling have potential as novel therapeutics for a broad range of diseases and conditions. An up-to-date description of selected efforts to discover and develop new small molecular purinergic drugs has appeared (Jacobson and Salvemini 2023). Astrocytes induce ischemic tolerance via P2X7 receptor-mediated lactate release (Hirayama et al. 2024). P2X7 receptors in dendritic cells and macrophages have implications in antigen presentation and T lymphocyte activation (Acuña-Castillo et al. 2024). Huang et al. demonstrate that the complex of sodium/potassium-transporting ATPase subunit alpha (NKAα1) and purinergic P2X7 receptor (P2X7R) maintains the resting state of microglial membranes. Stress increases free P2X7R that then binds to ATP to activate microglia, which may promote anxious behaviors (Fang and Lai 2024). High-affinity P2Y2 and low-affinity P2X7 receptors interact to modulate ATP-mediated calcium signaling in murine osteoblasts (Mikolajewicz et al. 2021). Mutations in this purinergic ATP-dependent cation channel can give rise to chronic nonbacterial oteomyelitis (CNO) (Roberts et al. 2024). P2RX7 gene variants associate with altered inflammasome assembly and reduced pyroptosis in chronic nonbacterial osteomyelitis (CNO) (Charras et al. 2024). P2 purinergic receptors are involved in the pathogenesis of pruritus, with several showing potential as novel therapeutic options for alleviating pruritus (Liu et al. 2025). The P2X7 receptor plays a role in neuroinflammation in anxiety and depression (Kristof et al. 2025).
  Example: P2X7 of Homo sapiens (Q99572) [Animals]
  Substrates: calcium(2+), sodium(1+), potassium(1+), triethylammonium ion, NAD(+)
  Protein: P2RX7 (Q99572) - P2X purinoceptor 7 - Homo sapiens (Human) - 3 TMS - Membrane / Multi-pass membrane protein
  OMIM: 602566
  PMIDs: 9038151, 9826911, 16541075, 15489334, 11707406, 11150303, 16959974
  Pfam: PF00864

1.A.7.1.4  The P2X4 receptor (P2X4R) of the zebrafish of 389 aas and 2 TMSs. The 3-d structure is known in its closed, resting state (Kawate et al., 2009). A hift of L340 packing between different sites may alter the side-chain orientation that frees or occludes the pore. L340, A344 and A347 may also gate the pore by a expansion-contraction mechanism (Li 2015). Ivermectin binds to the transmembrane domain while Zn2+ binds to the extracellular domain, but they exhbit additive cooperativity (Latapiat et al. 2017).
  Example: P2X(4) purinoceptor (ATP) gated ionotropic receptor, subunit 4 of Danio rerio (Q98TZ0) [Animals]
  Substrates: cation
  Protein: p2rx4a (Q98TZ0) - P2X purinoceptor 4a - Danio rerio (Zebrafish) (Brachydanio rerio) - 2 TMS - Membrane / Multi-pass membrane protein
  PMIDs: 12127972
  Pfam: PF00864

1.A.7.1.5  The purinergic receptor, P2X4, is sensitive to the macrocyclic lactone, ivermectin, which allosterically modulates both ion conduction and channel gating (Samways et al., 2012). The secondary structure and gating rearrangements of TMSs in rat P2X4 receptor channels have been proposed (Silberberg et al. 2005). Bile acids inhibit the human P2X4 (Ilyaskin et al. 2019). The gating mechanism has been discussed (Du et al., 2012) and considered to be determined by the conformation of the transmembrane domain (Minato et al. 2016; Pierdominici-Sottile et al. 2016). The crystal structure of the ATP-gated P2X4 ion channel in the closed state has been reported (Kawate et al., 2009). Unobstructed lateral portals are preferentially used as access routes to the pores of P2X receptors (Samways et al., 2011). Activation is ATP-dependent and rapid, but desensitization occurs within seconds and is ATP-independent (Stojilkovic et al. 2010). Ectodomain cysteines play roles in agonist binding and channel gating (Rokic et al. 2010). Evermectin has distinct effects on opening and dilation of the channel pore, the first accounting for increased peak current amplitude, and the latter correlating with changes in the kinetics of receptor deactivation (Zemkova et al. 2014). Conserved amino acids within the regions linking the ectodomain with the pore-forming transmembrane domain may contribute to signal transduction and channel gating (Gao et al. 2015; Jelínkova et al. 2008). Binding of ATP produces distortions in the chains that eliminate restrictions on the interchain displacements, leading to the opening of the pore (Pierdominici-Sottile et al. 2016). The purinergic receptors, P2RX4 and P2RX7, affect susceptibility to multiple sclerosis (MS) (Sadovnick et al. 2017). P2X4 modulators are used for the treatment of alcohol use disorders (Reyes-Espinosa et al. 2020). Lithocholic acid inhibits P2X2 and potentiates P2X4 receptor channel gating (Sivcev et al. 2020). Therapeutic targeting of the P2X4 receptor and mitochondrial metabolism in clear cell renal carcinoma modelshas been achieved (Rupert et al. 2023). A role for KATP channels in cytotoxicity of cells that are primed for a rapid immune response has been reported (Feske et al. 2024).
  Example: P2X4 of Homo sapiens (Q99571) [Animals]
  Substrates: ion
  Protein: P2RX4 (Q99571) - P2X purinoceptor 4 - Homo sapiens (Human) - 2 TMS - Membrane / Multi-pass membrane protein
  PMIDs: 9016352, 15489334, 19159218
  Pfam: PF00864

1.A.7.1.6  ATP-gated P2X3 receptor. Tyr-37 stabilizes desensitized states and restricts calcium permeability (Jindrichova et al., 2011). Exhibits "high affinity desensitization" but slow reactivation from the desensitized state (Giniatullin and Nistri 2013). An endogenous regulator of P2X3 in bladder is the Pirt protein (TC#8.A.64.1.1) Gao et al. 2015). X-ray crystal structures of the human P2X3 receptor in apo/resting, agonist-bound/open-pore, agonist-bound/closed-pore/desensitized and antagonist-bound/closed states have been determined (Mansoor et al. 2016). The open state structure harbours an intracellular motif termed the 'cytoplasmic cap', which stabilizes the open state of the ion channel pore and creates lateral, phospholipid-lined cytoplasmic fenestrations for water and ion egress. P2X3 receptor antagonism attenuates the progression of heart failure (Lataro et al. 2023). Standardized Centella asiatica extract ECa 233 alleviates pain hypersensitivity by modulating P2X3 (Wanasuntronwong et al. 2024). When P2X3 is in its apo state, its ICD architecture is fairly ordered rather than an unstructured outward folding, enabling allosteric modulation of the signaling of P2X3 receptors (Lin et al. 2024). The P2X3 receptor blocker AF-353 (Ro-4) reduces the bioenergetic index of a primary mixed culture of hippocampal neurons (Zelentsova et al. 2025). Zhang et al. 2025 explored the expression and clinical significance of XPO1 in newly diagnosed adult diffuse large B-cell lymphoma (DLBCL).
  Example: P2X3 receptor of Homo sapiens (P56373) [Animals]
  Substrates: calcium(2+)
  Protein: P2RX3 (P56373) - P2X purinoceptor 3 - Homo sapiens (Human) - 1 TMS - Membrane / Multi-pass membrane protein
  Structures: 5svj, 5svm, 5SVK, 5SVL, 5SVP, 5SVQ, 5SVR, 5SVS, 5SVT, 5YVE, 6AH4, 6AH5
  PMIDs: 9016352, 16554811, 15489334
  Pfam: PF00864

1.A.7.1.7  P2X purinoceptor
  Example: P2X purinoceptor of Tetaodon nigroviridis [Fish]
  Substrates: cation
  Protein: H3DH48 - P2X purinoceptor - Tetraodon nigroviridis (Spotted green pufferfish) - 3 TMS - Membrane / Multi-pass membrane protein

1.A.7.1.8  The p2X purinoreceptor 4a of 389 aas and 2 TMSs, P2X4a of 388 aas and 2 TMSs. A splice variant of 361 aas also exists and may form heterotrimers with P2RX4a (Townsend-Nicholson et al. 1999). Plays a role in alcoholism (Franklin et al. 2014). P2RX4 deficiency alleviates allergen-induced airway inflamation (Zech et al. 2016).
  Example: P2X4a of Mus musculus (Mouse)
  Substrates: ion
  Protein: p2rx4a (Q6NYR1) - P2X purinoceptor 4a - Danio rerio (Zebrafish) (Brachydanio rerio) - 2 TMS - Membrane / Multi-pass membrane protein
  Structures: 3H9V, 3I5D

1.A.7.1.9  Purinorepector, P2X7 (P2RX7) of 595 aas and 2 TMSs. The crystal structure in complex with a series of allosteric antagonists were published, giving insight into the mechanism of channel antagonism (Pasqualetto et al. 2018). A P2RX7 single nucleotide polymorphism haplotype promotes exon 7 and 8 skipping and disrupts receptor function (Skarratt et al. 2020). Kumar et al. 2025 identified crucial residues involved in α-Synuclein-P2RX7 interactions, revealing how αSyn and P2RX7 interactions take place, potentially contributing to neurodegenerative diseases.
  Example: P2X7 of Ailuropoda melanoleuca (Giant panda)
  Substrates: ion
  Protein: G1M6C4 - p2X purinoceptor - Ailuropoda melanoleuca (Giant panda) - 2 TMS - Membrane / Multi-pass membrane protein
  Structures: 5U1L, 5U1U, 5U1V, 5U1W, 5U1X, 5U1Y, 5U2H

1.A.7.1.10  Green algal ATP-gated cation channel receptor P2X4 of 384 aas, 2 TMSs (Fountain et al., 2008).
  Example: P2X4 of Ostreococcus lucimarinus [Eukaryotes]
  Substrates: ion
  Protein: OSTLU_32638 (A4S072) - Uncharacterized protein - Ostreococcus lucimarinus (strain CCE9901) - 2 TMS

1.A.7.1.11  P2X5 ATP-activated receptor, P2X5R or P2RX5, of 422 aas and 2 TMSs, N- and C-terminal (Sun et al. 2019). This receptor can transport both cations and anions, in contrast to most other P2X channels (Tam et al. 2023).
  Example: P2X5R of Homo sapiens
  Substrates: inorganic cation
  Protein: P2RX5 (Q93086) - P2X purinoceptor 5 - Homo sapiens (Human) - 2 TMS - Membrane / Multi-pass membrane protein

1.A.7.1.12  P2X7 purinoceptor of 595 aas and 2 TMSs. All residues that are conserved among the P2X receptor subtypes respond to alanine mutagenesis with an inhibition (Y51, Q52, and G323) or a significant decrease (K49, G326, K327, and F328) of 2',3'-O-(benzoyl-4-benzoyl)-ATP (BzATP)-induced current and permeability to ethidium bromide, while the nonconserved residue (F322), which is also present in P2X4 receptors, responds with a 10-fold higher sensitivity to BzATP, much slower deactivation kinetics, and a higher propensity to form the large dye-permeable pore. Rupert et al. 2020 examined the membrane expression of conserved mutants and found that Y51, Q52, G323, and F328 play a role in the trafficking of the receptor to the plasma membrane, while K49 controls receptor responsiveness to agonists. The K49R, F322Y, F322W, and F322L mutants reversed the receptor function, indicating that positively charged and large hydrophobic residues are important at positions 49 and 322, respectively. Thus, clusters of conserved residues above the transmembrane domain 1 (K49-Y51-Q52) and transmembrane domain 2 (G326-K327-F328) are important for receptor structure, membrane expression, and channel gating and that the nonconserved residue (F322) at the top of the extracellular vestibule is involved in hydrophobic inter-subunit interaction which stabilizes the closed state of the P2X7 receptor channel (Rupert et al. 2020). This protein is 80% identical to the human ortholog (TC# 1.A.7.1.3). The P2X7 receptor in normal and cancer cells, in the perspective of nucleotide signaling, has been reviewed (Matyśniak et al. 2022). N-Methyl-(2S, 4R)-trans-4-hydroxy-L-proline, the major bioactive compound from Sideroxylon obtusifolium, attenuates pilocarpine-induced injury in cultured astrocytes. The improvement of ROS accumulation, VDAC-1 overexpression, and mitochondrial depolarization are possible mechanisms of the NMP protective action on reactive astrocytes (Aquino et al. 2022). The large intracellular C-terminus of the pro-inflammatory P2X7 ion channel receptor (P2X7R) is associated with diverse P2X7R-specific functions. Cryo-EM structures of the closed and ATP-bound open full-length P2X7R identified a membrane-associated anchoring domain, an open-state stabilizing 'cap' domain, and a globular 'ballast domain' containing GTP/GDP and dinuclear Zn2+-binding sites with unknown functions. To investigate protein dynamics during channel activation, Durner et al. 2023 incorporated the environment-sensitive fluorescent unnatural amino acid, L-3-(6-acetylnaphthalen-2-ylamino)-2-aminopropanoic acid (ANAP) into Xenopus laevis oocyte-expressed P2X7Rs and performed voltage clamp fluorometry (VCF). Predicted conformational changes within the extracellular and the transmembrane domains were confirmed. The ballast domain functions fairly independently of the extracellular ATP binding domain and may require activation by additional ligands and/or protein interactions (Durner et al. 2023). The P2X7 receptor provides a mechanistic biomarker for epilepsy (Engel 2023). Puerarin inhibits NLRP3-caspase-1-GSDMD-mediated pyroptosis via the P2X7 receptor in cardiomyocytes and macrophages (Sun et al. 2023).
  Example: P2X7 of Rattus norvegicus (Rat)
  Substrates: ion, ethidium bromide, dye
  Protein: P2rx7 (Q64663) - P2X purinoceptor 7 - Rattus norvegicus (Rat) - 2 TMS - Cell membrane / Multi-pass membrane protein

1.A.7.2.1  The osmoregulatory intracellular P2X receptor, P2XA gated by ATP (present in the osmoreulatory organelle, the contractile vacuole) (Fountain et al., 2007). One of five P2X receptors in D. discoideum is localized to the contractile vacuole with the ligand binding domain facing the lumen. Plays a role in Ca2+ signaling, but also is Cl- permeable. May function in osmoregulation (Ludlow et al., 2009). Four of the five receptors operate as ATP-gated channels (P2XA, P2XB, P2XD, and P2XE). For the P2XA receptor, ATP was the only effective agonist, but extracellular sodium, compared with potassium, strongly inhibited ATP responses in P2XB, P2XD, and P2XE receptors. Increasing the proton concentration (pH 6.2) accelerated desensitization at P2XA receptors and decreased currents at P2XD receptors, but increased the currents at P2XB and P2XE receptors. Dictyostelium lacking P2XA receptors showed an impaired regulatory volume decrease in hypotonic solution. This phenotype was rescued by overexpression of P2XA and P2XD receptors, partially rescued by P2XB and P2XE receptors, and not rescued by P2XC receptor which appeared to be inactive (Baines et al. 2013).
  Example: P2XA of Dictyostelium discoideum (Q55A88) [Slime mold]
  Substrates: calcium(2+)
  Protein: p2xA (Q86JM7) - P2X receptor A - Dictyostelium discoideum (Social amoeba) - 2 TMS - Contractile vacuole membrane
  PMIDs: 17625565, 15875012, 18486207, 19833731
  Pfam: PF00864

1.A.7.2.2  Uncharacterized P2X recpetor of 399 aas and 2 TMSs/
  Example: UP of Guillardia theta
  Protein: GUITHDRAFT_134531 (L1JSU5) - Uncharacterized protein - Guillardia theta CCMP2712 - 3 TMS

1.A.7.2.3  Uncharacterized P2X receptor of 524 aas and 2 TMSs.
  Example: UP of Emiliania huxleyi (Pontosphaera huxleyi)
  Protein: R1FRI2 - Uncharacterized protein - Emiliania huxleyi - 1 TMS

1.A.7.2.4  Uncharacterized protein of 488 aas and 2 TMSs.
  Example: UP of Vitrella brassicaformis
  Protein: CEL91731.1 - unnamed protein product - Vitrella brassicaformis CCMP3155 - 1 TMS

1.A.7.2.5  P2X receptor E isoform X1 of 397 aas and 2 TMSs, N- and C-terminal.
  Example: P2XR of Nematostella vectensis
  Protein: XP_001635296.1 - P2X receptor E isoform X1 - Nematostella vectensis - 2 TMS

1.A.7.2.6  P2X receptor of 373 aas and 2 TMSs, N- and C-terminal.
  Example: P2XR of Planoprotostelium fungivorum
  Protein: PRP88798.1 - P2X receptor - Planoprotostelium fungivorum - 2 TMS

1.A.7.2.7  Uncharacterized P2X receptor of 458 aas and 2 TMSs, N- and C-terminal.
  Example: UP of Catenaria anguillulae
  Protein: ORZ36391.1 - hypothetical protein BCR44DRAFT_157246 - Catenaria anguillulae PL171 - 2 TMS

1.A.7.2.8  Uncharacterized protein of 396 aas and 2 TMSs, N- and C-terminal.
  Example: UP of Rhizophagus diaphanus
  Protein: RGB34898.1 - hypothetical protein C1646_760004 - Rhizophagus sp. MUCL 43196 - 1 TMS

1.A.7.2.9  P2X receptor E of 1271 aas and 4 TMSs roughly equidistant from each other, at positions 311, 627, 918, and at the C-terminus. The region showing sequence similarity with other members of the P2XR family is residues 300 to 640, including TMSs 1 and 2 of the 3 distinct TMSs.
  Example: P2XR E of Symbiodinium microadriaticum
  Protein: OLQ15270.1 - P2X receptor E - Symbiodinium microadriaticum - 3 TMS

1.A.7.2.10  Partial seqence of a putative P2XR of 273 aas and 1 TMS at residue 150 in the protein.
  Example: Putative P2XR of an archaeon (phyllosphere metagenome)
  Protein: RYG51582.1 - hypothetical protein EON66_10600, partial - archaeon - 1 TMS

1.A.7.2.11  Uncharacterized protein of 507 aas and 2 TMSs, N- and C-terminal.
  Example: UP of Cafeteria roenbergensis
  Protein: KAA0149764.1 - hypothetical protein FNF29_05775 - Cafeteria roenbergensis - 2 TMS

1.A.7.2.12  Uncharacterized protein of 521 aas and 5 TMSs in a 3 (N-terminal) + 1 (residues 145 - 165) + 1 (residues 430 - 455).
  Example: UP of Capsaspora owczarzaki
  Protein: KJE88997.1 - hypothetical protein CAOG_000560 - Capsaspora owczarzaki ATCC 30864 - 4 TMS

1.A.7.2.13  Uncharacterized protein of 477 aas and 2 TMSs, near the N- and C-termini.
  Example: UP of Polarella glacialis
  Protein: CAE8595844.1 - unnamed protein product, partial - Polarella glacialis - 2 TMS

1.A.7.2.14  p2x receptor of 448 aas and 2 TMSs, near the N- and C-termini.
  Example: p2x receptor of Chrysochromulina tobinii
  Protein: KOO27448.1 - p2x receptor - Chrysochromulina tobinii - 2 TMS

1.A.7.2.15  Uncharacterized protein of 653 aas and 1 centrally located TMS. This protein may be a fragment, but shows appreciable sequence identity with members of the P2X family.
  Example: UP of an archaeon (phyllosphere metagenome)
  Protein: RYG56570.1 - hypothetical protein EON66_02585 - archaeon - 1 TMS

1.A.7.3.82  
  Substrates: riboflavin